Cell type: Sieve element, floral abscission zone
Species: Arabidopsis thaliana
Database: GreenCells
Tissue: floral abscission zone

Published markers (1):
- SEOR1 (sieve element occlusion amino-terminus protein): SEOR1; https://doi.org/10.1101/2022.07.14.500021
